Pathway figure: Daam2-PIP5K Is a Regulatory Pathway for Wnt Signaling and Therapeutic Target for Remyelination in the CNS
Paper: Daam2-PIP5K Is a Regulatory Pathway for Wnt Signaling and Therapeutic Target for Remyelination in the CNS. Hyun Kyoung Lee, et al. Neuron. ;85(6):1227-1243. PMC4402944, F9

Caption: Daam2 associates with PIP5K and promotes the clustering of Wnt receptor complexes into signalosomes through PIP2. The net result of signalosome formation is the amplification and maintenance of Wnt signal transduction, which in OLP populations serves to suppress their differentiation into myelinating OLs during development and after WMI. Our pharmacological studies point to the Daam2-PIP5K relationship as a potential therapeutic node that could be used to screen for inhibitors that disrupt Daam2-PIP5K interactions, culminating in decreased levels of Wnt signaling and increased OL generation after WMI. ** PIP2 phosphorylation of LRP6 was demonstrated previously in Xenopus ().
